MNXR188619: Adenosine 3 5 bisphosphate exchange

Reaction: adenosine 3',5'-bisphosphate [side 1] = adenosine 3',5'-bisphosphate [side 2]
Mass and charge balanced. Transport between compartments.

The same reaction in each source database:
- BiGG EX_pap_e (Adenosine 3 5 bisphosphate exchange): Adenosine 3',5'-bisphosphate [model boundary] = Adenosine 3',5'-bisphosphate [extracellular]
- BiGG PAPitr: Adenosine 3',5'-bisphosphate [cytosol] = Adenosine 3',5'-bisphosphate [endoplasmic reticulum]
- BiGG PAPt (PAP reversible uniport): Adenosine 3',5'-bisphosphate [cytosol] = Adenosine 3',5'-bisphosphate [extracellular]
- BiGG PAPtg (Adenosine 3',5'-bisphosphate Golgi transport): Adenosine 3',5'-bisphosphate [cytosol] = Adenosine 3',5'-bisphosphate [Golgi]
- BiGG PAPtm (Adenosine 3 5 bisphosphate mitochondrial transport): Adenosine 3',5'-bisphosphate [mitochondrion] = Adenosine 3',5'-bisphosphate [cytosol]
- BiGG SK_pap_c (Sink pap(c)): Adenosine 3',5'-bisphosphate [model boundary] = Adenosine 3',5'-bisphosphate [cytosol]
- ModelSEED rxn09665 (Transport of adenosine 3',5'-bisphosphate, extracellular; Adenosine 3',5'-bisphosphate transport; PAP reversible uniport; Transport of adenosine 3',5'-bisphosphate; U218): Adenosine 3-5-bisphosphate [outside] = Adenosine 3-5-bisphosphate [inside]
- ModelSEED rxn09727 (Adenosine 3',5'-bisphosphate mitochondrial transport; Adenosine 3',5'-bisphosphate transport; PAP reversible uniport; PAPtm; Transport of adenosine 3',5'-bisphosphate): Adenosine 3-5-bisphosphate [inside] = Adenosine 3-5-bisphosphate [outside]
- VMH PAPitr: adenosine 3,5-bismonophosphate(4-) [endoplasmic reticulum] => adenosine 3,5-bismonophosphate(4-) [cytosol]
- VMH PAPtg: adenosine 3,5-bismonophosphate(4-) [Golgi] => adenosine 3,5-bismonophosphate(4-) [cytosol]
- VMH PAPtl: adenosine 3,5-bismonophosphate(4-) [lysosome] => adenosine 3,5-bismonophosphate(4-) [cytosol]
